purine metabolism in Escherichia coli KO11FL
Subsystem of iEKO11_1354, a genome-scale metabolic model of Escherichia coli KO11FL. It holds 1 reaction and 1 gene.

reaction | equation | compartment | EC | gene rule | PMID
DADK_copy2: Deoxyadenylate kinase | ATP + DAMP <=> ADP + DADP | cytosol | 2.7.4.11, 2.7.4.13, 2.7.4.3 | EKO11_3373 | -